MNXR154054: D amino valeric acid transport via ABC system periplasm

Reaction: H(+) [side 1] + ADP [side 1] + 5-aminopentanoate [side 1] + phosphate [side 1] = ATP [side 1] + 5-aminopentanoate [side 2] + H2O [side 1]
Mass and charge balanced. Transport between compartments.
Compounds:
- H(+) (MNXM1; mnx:PROTON), H, charge 1, SMILES [H+]
- ADP (MNXM40333; chebi:456216), C10H12N5O10P2, charge -3, SMILES NC1=NC=NC2=C1N=CN2[C@@H]1O[C@H](COP(=O)([O-])OP(=O)([O-])[O-])[C@@H](O)[C@H]1O
- 5-aminopentanoate (MNXM792; chebi:356010), C5H11NO2, charge 0, SMILES [NH3+]CCCCC(=O)[O-]
- phosphate (MNXM9; chebi:43474), HO4P, charge -2, SMILES [H]OP(=O)([O-])[O-]
- ATP (MNXM3; chebi:30616), C10H12N5O13P3, charge -4, SMILES NC1=NC=NC2=C1N=CN2[C@@H]1O[C@H](COP(=O)([O-])OP(=O)([O-])OP(=O)([O-])[O-])[C@@H](O)[C@H]1O
- H2O (WATER; mnx:WATER), H2O, charge 0, SMILES [H]O[H]

The same reaction in each source database:
- BiGG 5APTNabcpp (D amino valeric acid transport via ABC system periplasm): ADP C10H12N5O10P2 [cytosol] + H+ [cytosol] + Phosphate [cytosol] + 5-Aminopentanoate [cytosol] = ATP C10H12N5O13P3 [cytosol] + H2O H2O [cytosol] + 5-Aminopentanoate [periplasm]
